MNXR103011: Pyridoxal-5-phosphate synthase

Reaction: alpha-D-ribofuranose 5-phosphate (MNXM1363910) + glyceraldehyde 3-phosphate (MNXM1372044) + L-glutamine (MNXM37) = pyridoxal 5'-phosphate (MNXM161) + 5 H(+) (MNXM1) + L-glutamate (MNXM741173) + phosphate (MNXM9) + 3 H2O (WATER)
Mass and charge balanced.
Compounds:
- alpha-D-ribofuranose 5-phosphate (MNXM1363910; chebi:18189), C5H11O8P, charge 0, SMILES O=P(O)(O)OC[C@H]1O[C@H](O)[C@H](O)[C@@H]1O
- glyceraldehyde 3-phosphate (MNXM1372044; chebi:17138), C3H7O6P, charge 0, SMILES O=CC(O)COP(=O)(O)O
- L-glutamine (MNXM37; chebi:58359), C5H10N2O3, charge 0, SMILES NC(=O)CC[C@H]([NH3+])C(=O)[O-]
- pyridoxal 5'-phosphate (MNXM161; chebi:597326), C8H8NO6P, charge -2, SMILES CC1=C(O)C(C=O)=C(COP(=O)([O-])[O-])C=N1
- H(+) (MNXM1; mnx:PROTON), H, charge 1, SMILES [H+]
- L-glutamate (MNXM741173; chebi:29985), C5H8NO4, charge -1, SMILES [NH3+][C@@H](CCC(=O)[O-])C(=O)[O-]
- phosphate (MNXM9; chebi:43474), HO4P, charge -2, SMILES [H]OP(=O)([O-])[O-]
- H2O (WATER; mnx:WATER), H2O, charge 0, SMILES [H]O[H]

The same reaction in each source database:
- BiGG PLPS (Pyridoxal-5-phosphate synthase): L-Glutamate + H+ + 3 H2O H2O + Phosphate + Pyridoxal 5'-phosphate = Glyceraldehyde 3-phosphate + L-Glutamine + Alpha-D-Ribose 5-phosphate
